CTP biosynthesis via de novo pathway in Ralstonia pickettii (strain 12J)

Class: Pyrimidine metabolism

Sub-pathway: CTP from UDP
Step 2 of 2: CTP synthase, gene pyrG (Rpic_0969), UniProt B2U9C0, EC 6.3.4.2
  UTP + L-glutamine + ATP + H2O = CTP + L-glutamate + ADP + phosphate + 2 H(+) [RHEA:26426]
  L-glutamine + H2O = L-glutamate + NH4(+) [RHEA:15889]
  UTP + NH4(+) + ATP = CTP + ADP + phosphate + 2 H(+) [RHEA:16597]
  Regulation: Allosterically activated by GTP, when glutamine is the substrate; GTP has no effect on the reaction when ammonia is the substrate. The allosteric effector GTP functions by stabilizing the protein conformation that binds the tetrahedral intermediate(s) formed during glutamine hydrolysis. Inhibited by the product CTP, via allosteric rather than competitive inhibition.
  Evidence for the pathway: by sequence model
